Type: small molecule
Organism: Homo sapiens

Curated causal relations that act on it:
- Multiaminoacyl-tRNA synthetase (complex: EEF1E1, EPRS1, DARS1, IARS1, QARS1, RARS1, MARS1, AIMP1, AIMP2, KARS1, LARS1) down-regulates the quantity of [this small molecule] by chemical modification.
  Evidence (PMID 28271488; Homo sapiens): Aminoacyl-tRNA synthetases (AARSs) are essential enzymes that specifically aminoacylate one tRNA molecule by the cognate amino acid. In mammals, nine synthetases, those specific for amino acids Arg, Asp, Gln, Glu, Ile, Leu, Lys, Met and Pro, associate into a multi-aminoacyl-tRNA synthetase complex, an association which is believed to play a key role in the cellular organization of translation, but also in the regulation of the translational and nontranslational functions of these enzymes.

Regulated entity: arginine
Identifier: CHEBI:29016